MNXR134629: NADPH:oxygen oxidoreductase

Reaction: (1R,4S)-isodihydrocarvone (MNXM1159) = (4S,7R)-4-isopropenyl-7-methyloxepan-2-one (MNXM2045)
Not balanced or not checked.
Compounds:
- (1R,4S)-isodihydrocarvone (MNXM1159; chebi:155), C10H16O, charge 0, SMILES C=C(C)[C@H]1CC[C@@H](C)C(=O)C1
- (4S,7R)-4-isopropenyl-7-methyloxepan-2-one (MNXM2045; chebi:233), C10H16O2, charge 0, SMILES C=C(C)[C@H]1CC[C@@H](C)OC(=O)C1
EC numbers: 1.14.13.105 (monocyclic monoterpene ketone monooxygenase)

The same reaction in each source database:
- ModelSEED rxn04253 (NADPH:oxygen oxidoreductase; R06387): (1R,4S)-Iso-dihydrocarvone = (4S,7R)-4-Isopropenyl-7-methyl-2-oxo-oxepanone
